MNXR110059: reaction in the MetaNetX namespace

Reaction: UDP + G00073 = UDP-D-galactose + G00072
Not balanced or not checked.
Compounds:
- UDP (MNXM1102130; keggG:G10619)
- G00073 (MNXM9319; keggG:G00073)
- UDP-D-galactose (MNXM741191; keggG:G10609)
- G00072 (MNXM9292; keggG:G00072)
EC numbers: 2.4.1.-

The same reaction in each source database:
- KEGG R06192: UDP-D-galactose + G00072 <=> UDP + G00073
